Reaction: H2O + O2 + Butylamine <-> NH3 + H2O2 + Butanal (SABIO-RK)
MetaNetX Reaction: MNXR144376

Nicotiana tabacum: primary-amine oxidase (EC 1.4.3.21), MPO1 (A4GZ88). Source: Molecular cloning of N-methylputrescine oxidase from tobacco (PMID 17283012).
  Butylamine + O2 + H2O => NH3 + Butanal + H2O2; tissue root; recombinant; pH 7.4, 37 °C; concentration(Butylamine) 0 to 0.002 M, Km(Butylamine) 0.000249 ± 0.000184 M, Vmax 8.62e-07 ± 1.38e-07 katal g^-1